Top predictive features for IGHV-mutated CLL patients
A Detailed Catalogue of Multi-Omics Methodologies for Identification of Putative Biomarkers and Causal Molecular Networks in Translational Cancer Research. Efstathios Iason Vlachavas, et al. Int J Mol Sci. 2021 Mar;22(6):2822. PMC8000236, F7

Top predictive features for IGHV-mutated CLL patients. Each node shows a predictive pathway features and edges connect shared members of pathways. Node fill uniformly indicates highest score; yellow = netDx score 3, red = netDx score 10. Selected features required a minimum feature score of 9 out of 10 in at least in 50% of train/test splits.

Possible Homo sapiens genes, matched automatically to the figure's text: MTOR, CDC42, CXCR1, PPARA
